ADORA2A (Homo sapiens): relations recorded in Comparative Toxicogenomics Database
Pathway Commons computed the links between genes from records about chemicals. Many just mean that two genes share a chemical or a treatment in the cited papers.

ADORA2A changes the state of MAP1LC3B [PMID 30555576]; TP53 [PMID 30555576].
ADORA2A controls expression of ABCA1 [PMID 23041272]; BECN1 [PMID 30555576]; CDKN1A [PMID 30555576]; CYP27A1 [PMID 23041272]; NR1H3 [PMID 23041272]; SIRT3 [PMID 30555576].
ADORA2A has its state changed by AMPD2 [PMID 18404447, 25496463]; SLC29A1 [PMID 9396714, 11179696, 18404447, 21283641, 28041785]; SLC29A2 [PMID 9396714, 18404447].
ADORA2A is affected by 2,3,7,8-tetrachlorodibenzodioxine [PMID 21802500, 32109520]; 6alpha-methylprednisolone [PMID 19192274]; CGS-21680 [PMID 26367767]; DPCPX; N(alpha)-methyl-L-tryptophan [PMID 31054353]; Resveratrol [PMID 23557933]; S-(1,2-dichlorovinyl)-L-cysteine [PMID 35811015]; Selenium [PMID 21481475]; Silver [PMID 22342292]; acrylamide [PMID 32763439]; adenosine [PMID 20067761]; all-trans-retinoic acid [PMID 31600526, 33167477]; aripiprazole [PMID 31476115]; aristolochic acid A [PMID 33212167]; azathioprine [PMID 19192274]; benzo[a]pyrene [PMID 27901495]; butanal [PMID 26079696]; cadmium atom [PMID 21481475]; cadmium selenide [PMID 22342292]; caffeine [PMID 16771831, 23611293, 26367767, 30555576, 30825513, 35917217]; cisplatin [PMID 27392435, 27594783]; dioxygen [PMID 26516004, 27289578]; istradefylline [PMID 21210664]; leflunomide [PMID 28988120]; lipopolysaccharide [PMID 16387843, 20067761, 35811015].
ADORA2A is affected by methotrexate [PMID 22682496]; nickel atom [PMID 24768652]; nickel sulfate [PMID 16780908, 22714537]; ochratoxin A [PMID 29098329]; ozone [PMID 31476115]; perfluorononanoic acid [PMID 25812627]; perfluorooctane-1-sulfonic acid [PMID 25812627]; perfluorooctanoic acid [PMID 25812627]; piroxicam [PMID 19192274]; prednisolone [PMID 19192274]; propanal [PMID 26079696]; quercetin [PMID 21632981]; raloxifene hydrochloride [PMID 15849065]; rifampicin [PMID 24552687]; sarin [PMID 19522546]; silicon dioxide [PMID 25895662]; sodium aurothiomalate [PMID 19192274]; sulforaphane [PMID 26833863]; sunitinib [PMID 31533062]; taurine [PMID 16579726]; titanium dioxide [PMID 22342292, 23557971, 34973136]; urethane [PMID 28818685]; valproic acid [PMID 17963808, 23665938, 25979313, 29154799].